# BIM 23060
Type: peptide

Targets:
- SST2 receptor [Sstr2] (agonist, full agonist; pIC50 10.9; mouse; PMID 8100350)
- SST2 receptor [SSTR2] (agonist, full agonist; pKi 9.2; human; PMID 7988476)
- SST5 receptor [SSTR5] (agonist, full agonist; pKi 8.6; human; PMID 7988476)